Organism: Arabidopsis thaliana
EC: 2.8.1.7; 4.4.1.16

## Function
Catalyzes the removal of elemental sulfur and selenium atoms from L-cysteine, L-cystine, L-selenocysteine, and L-selenocystine to produce L-alanine (PubMed:12033984, PubMed:16455656). Supplies the inorganic sulfur for iron-sulfur (Fe-S) clusters (PubMed:15480755, PubMed:17372218). Required for the maturation of all plastidic Fe-S proteins and, thus, essential for plant growth (PubMed:17372218).

## Reactions catalysed
L-Cysteine + an [L-cysteine desulfurase]-L-cysteine => L-Alanine + an [L-cysteine desulfurase] L-cysteine persulfide

Enzyme or complex: Cysteine desulfurase 1, chloroplastic (NFS2, UniProt Q93WX6)